# guanylate kinase
KEGG reaction R12852

## Equation
dZMP + ATP <=> dZDP + ADP

## Compounds
- ATP (C00002, C10H16N5O13P3)
- ADP (C00008, C10H15N5O10P2)
- dZMP (C22441, C10H15N6O6P)
- dZDP (C22442, C10H16N6O9P2)

## Substrate-product pairs
- dZMP / dZDP (RC00002)

## Pathways
- Purine metabolism (map00230)

## Enzymes
- guanylate kinase (EC 2.7.4.8)

## Orthologs
- guanylate kinase (gmk, GUK1, K00942): human GUK1; budding yeast GUK1; Arabidopsis GK-1, AT3G06200, AGK2; E. coli gmk
